Organism: Mus musculus

Ligands in cell-cell communication lists:
Angptl1 (Angiopoietin-related protein 1): listed by CellChatDB v2, LIANA mouse consensus; ANGPTL signalling; secreted signaling; PMID 24478758
Angptl2 (Angiopoietin-related protein 2): listed by CellChatDB v2, LIANA mouse consensus; ANGPTL signalling; secreted signaling; PMID 24478758
Angptl7 (Angiopoietin-related protein 7): listed by CellChatDB v2, LIANA mouse consensus; ANGPTL signalling; secreted signaling; PMID 24478758
B2m (Beta-2-microglobulin): listed by Baccin 2020, OmniPath ligrecextra; secreted ligand; curators' verdict: incorrect; PMID 32196115, 17056715, 12897781
A0A0R4J090: listed by OmniPath ligrecextra; PMID 19124746
A7VMS6: listed by OmniPath ligrecextra; PMID 17056715, 9531263, 10190906, 12853576, 24899623, 15670976, 19124746, 16455647, 28484462, 21270408, 27649529, 24018270
H2-D1 (H-2 class I histocompatibility antigen, D-B alpha chain): listed by OmniPath ligrecextra; PMID 17056715, 9531263, 10190906, 12853576, 24899623, 15670976, 19124746, 16455647, 28484462, 21270408, 27649529, 24018270
H2-Q10 (H-2 class I histocompatibility antigen, Q10 alpha chain): listed by OmniPath ligrecextra; PMID 17056715, 9531263, 10190906, 12853576, 24899623, 15670976, 19124746, 16455647, 28484462, 21270408, 27649529, 24018270
H2-Q7 (H-2 class I histocompatibility antigen, Q7 alpha chain): listed by OmniPath ligrecextra; PMID 17056715, 9531263, 10190906, 12853576, 24899623, 15670976, 19124746, 16455647, 28484462, 21270408, 27649529, 24018270
O19441: listed by OmniPath ligrecextra; PMID 11169396, 24018270
Q31093: listed by OmniPath ligrecextra; PMID 11169396, 24018270
Q4KN81: listed by OmniPath ligrecextra; PMID 11169396, 24018270

Receptor: Pirb
Protein name: Paired immunoglobulin-like receptor B